MB327
Homo sapiens, Comparative Toxicogenomics Database, MeSH C571852

MB327 results in decreased activity of protein:
- ACHE (PMID 21703337)

Interactions in context:
- MB327 analog promotes the reaction [Nicotine affects the activity of CHRNA7 protein] (PMID 29248576)
- MB327 promotes the reaction [Nicotine affects the activity of CHRNA7 protein] (PMID 29248576)
- MB327 promotes the reaction [Nicotine results in increased activity of CHRNA7 protein] (PMID 29191791)

Effects on cell and tissue processes:
- MB327 inhibits the reaction [Nicotine results in increased negative regulation of acetylcholine-gated cation channel activity], in CHO Cells (PMID 29191791)
- MB327 inhibits the reaction [[Nicotine results in increased negative regulation of acetylcholine-gated cation channel activity] which results in decreased activity of CHRNA7 protein], in CHO Cells (PMID 29191791)
- MB327 inhibits the reaction [Soman results in decreased skeletal muscle contraction], in Muscle, Skeletal (PMID 29024789)
- MB327 inhibits the reaction [Sarin results in increased smooth muscle contraction], in Intestine, Small (PMID 30763608)
